Pathway: L-arginine degradation via ADI pathway
Organism: Streptococcus pyogenes serotype M3 (strain ATCC BAA-595 / MGAS315)

Class: Amino-acid degradation

Member: Arginine regulator, gene argR1 (SpyM3_1198), UniProt P0CZ68
  Location: Cytoplasm
  Function: Regulates the transcription of the arc operon, involved in arginine catabolism.

Sub-pathway: carbamoyl phosphate from L-arginine
Step 1 of 2: Arginine deiminase, gene arcA (SpyM3_1196), UniProt P0CZ64, EC 3.5.3.6
  L-arginine + H2O = L-citrulline + NH4(+) [RHEA:19597]
  Location: Cytoplasm
  Evidence for the pathway: by sequence model
Step 2 of 2: Ornithine carbamoyltransferase, catabolic, gene arcB (SpyM3_1194), UniProt P0DC82, EC 2.1.3.3
  carbamoyl phosphate + L-ornithine = L-citrulline + phosphate + H(+) [RHEA:19513]
  Location: Cytoplasm
  Function: Reversibly catalyzes the transfer of the carbamoyl group from carbamoyl phosphate (CP) to the N(epsilon) atom of ornithine (ORN) to produce L-citrulline.
